USP45: pathway-derived functional interactions
Reactome functional interaction network. Organism: Homo sapiens.

- USP45 acts on [catalysis] ERCC1, RPS27A, UBA52, UBB, UBC.